A biochemical reaction

[Equation]
Hydrogen + NADP+ <=> NADPH + H+

[Compounds]
  NADPH (C00005, C21H30N7O17P3)
  NADP+ (C00006, C21H29N7O17P3)
  H+ (C00080, H)
  Hydrogen (C00282, H2)

[Substrate-product pairs]
  NADPH / NADP+ (RC00001)

Name of this reaction: hydrogen:NADP+ oxidoreductase
KEGG reaction R07181

[Enzymes]
  hydrogen dehydrogenase (NADP+) (EC 1.12.1.3)
  hydrogen dehydrogenase [NAD(P)+] (EC 1.12.1.5)

[Cross-references]
  RHEA: 18640
